Reaction: H+ + NADPH + O2 + L-Kynurenine <-> H2O + NADP+ + 3-Hydroxy-L-kynurenine (SABIO-RK)

Cytophaga hutchinsonii: kynurenine 3-monooxygenase (EC 1.14.13.9), kmo (Q11PP7). Source: NAD biosynthesis: identification of the tryptophan to quinolinate pathway in bacteria (PMID 14700627).
  NADPH + H+ + O2 + L-Kynurenine => NADP+ + H2O + 3-Hydroxy-L-kynurenine; cofactor FAD; rate law Michaelis-Menten; recombinant; pH 8; concentration(FAD) 5e-06 M, Km(L-Kynurenine) 7.6e-05 ± 4e-06 M, kcat 2.15 s^-1, concentration(NADPH) 0.0005 M, kcat/Km(L-Kynurenine) 2.8e+04 M^-1 s^-1, concentration(unknown compound) 2.16e-05 M
  O2 + H+ + L-Kynurenine + NADPH => 3-Hydroxy-L-kynurenine + H2O + NADP+; cofactor FAD; rate law Michaelis-Menten; recombinant; pH 8; concentration(unknown compound) 2.16e-05 M, concentration(FAD) 5e-06 M, Km(NADPH) 8.9e-05 ± 6e-06 M, kcat 2.15 s^-1
Homo sapiens: kynurenine 3-monooxygenase (EC 1.14.13.9), KMO (O15229). Source: Functional characterization and mechanism of action of recombinant human kynurenine 3-hydroxylase (PMID 10672018).
  O2 + NADPH + H+ + L-Kynurenine => NADP+ + H2O + 3-Hydroxy-L-kynurenine; tissue liver; inhibited by Pyridoxal; cofactor FAD; rate law Inhibition; recombinant; pH 7.5, 37 °C; Ki(Pyridoxal) 0.001 ± 0.00015 M
  NADPH + O2 + H+ + L-Kynurenine => H2O + 3-Hydroxy-L-kynurenine + NADP+; tissue liver; inhibited by Pyridoxal phosphate; cofactor FAD; rate law Noncompetitive inhibition; recombinant; pH 7.5, 37 °C; unknown 1 ± 0.3, concentration(NADPH) 1e-05 to 0.001 M, Vmax 1.417e-07 ± 5e-09 mol/s, Kd(L-Kynurenine) 0.0001 ± 1e-06 M, concentration(Pyridoxal phosphate) 0 to 0.004 M, unknown 2 ± 0.5, Ki(Pyridoxal phosphate) 0.00019 ± 6e-05 M, concentration(L-Kynurenine) 1e-05 to 0.002 M, Kd(NADPH) 0.000153 ± 3e-06 M
  NADPH + H+ + L-Kynurenine + O2 => H2O + NADP+ + 3-Hydroxy-L-kynurenine; tissue liver; cofactor FAD
Homo sapiens: kynurenine 3-monooxygenase (EC 1.14.13.9), KMO (O15229). Source: Bacterial expression of human kynurenine 3-monooxygenase: solubility, activity, purification (PMID 24316190).
  NADPH + O2 + H+ + L-Kynurenine => H2O + 3-Hydroxy-L-kynurenine + NADP+; cofactor FAD; rate law Michaelis-Menten; recombinant; 37 °C; Km(L-Kynurenine) 0.0001486 ± 2.05e-05 M, concentration(unknown compound) 2 mg/ml, Vmax 2.458e-05 ± 9.167e-07 M s^-1 g^-1, concentration(L-Kynurenine) 1.5e-05 to 0.002 M, concentration(NADPH) 0.002 M
  NADPH + L-Kynurenine + O2 + H+ => 3-Hydroxy-L-kynurenine + NADP+ + H2O; cofactor FAD; rate law Michaelis-Menten; recombinant; 37 °C; Vmax 4.306e-06 ± 1.944e-07 M s^-1 g^-1, concentration(L-Kynurenine) 0.0005 M, concentration(unknown compound) 2 mg/ml, concentration(NADPH) 7.5e-07 to 0.0001 M, Km(NADPH) 6.8e-06 ± 1.2e-06 M
  L-Kynurenine + NADPH + H+ + O2 => NADP+ + 3-Hydroxy-L-kynurenine + H2O; cofactor FAD; rate law Michaelis-Menten; recombinant; 37 °C; concentration(L-Kynurenine) 1.5e-05 to 0.002 M, concentration(unknown compound) 2 mg/ml, Vmax 4.239e-05 ± 2.444e-06 M s^-1 g^-1, Km(L-Kynurenine) 0.000153 ± 3e-05 M, concentration(NADPH) 0.002 M
  NADPH + L-Kynurenine + O2 + H+ => NADP+ + 3-Hydroxy-L-kynurenine + H2O; cofactor FAD; rate law Michaelis-Menten; recombinant; 37 °C; concentration(NADPH) 7.5e-07 to 0.0001 M, concentration(unknown compound) 2 mg/ml, concentration(L-Kynurenine) 0.0005 M, Km(NADPH) 8.7e-06 ± 1.6e-06 M, Vmax 6.031e-05 ± 3.25e-06 M s^-1 g^-1
Homo sapiens: kynurenine 3-monooxygenase (EC 1.14.13.9), KMO (O15229). Source: Lead discovery for human kynurenine 3-monooxygenase by high-throughput RapidFire mass spectrometry (PMID 24381207).
  NADPH + O2 + H+ + L-Kynurenine => 3-Hydroxy-L-kynurenine + H2O + NADP+; rate law Michaelis-Menten; recombinant; 20 °C; concentration(NADPH) 0.001 M, concentration(unknown compound) 0.008 mg/ml, Km(L-Kynurenine) 7e-06 M, concentration(L-Kynurenine) 0 to 0.00025 M
  O2 + H+ + NADPH + L-Kynurenine => H2O + NADP+ + 3-Hydroxy-L-kynurenine; rate law Michaelis-Menten; recombinant; 20 °C; Km(NADPH) 1.3e-07 M, concentration(unknown compound) 0.008 mg/ml, concentration(L-Kynurenine) 0.001 M, concentration(NADPH) 0 to 2e-05 M
  NADPH + O2 + L-Kynurenine + H+ => 3-Hydroxy-L-kynurenine + H2O + NADP+; rate law Michaelis-Menten; recombinant; 20 °C; concentration(unknown compound) 0.008 mg/ml, concentration(NADPH) 0.001 M, Km(L-Kynurenine) 4.2e-05 M, concentration(n-Dodecyl-beta-D-maltoside) 0.0001, concentration(L-Kynurenine) 0 to 0.00025 M
  O2 + L-Kynurenine + NADPH + H+ => 3-Hydroxy-L-kynurenine + NADP+ + H2O; rate law Michaelis-Menten; recombinant; 20 °C; concentration(L-Kynurenine) 0.001 M, Km(NADPH) 2e-06 M, concentration(NADPH) 0 to 2e-05 M, concentration(n-Dodecyl-beta-D-maltoside) 0.0001, concentration(unknown compound) 0.008 mg/ml
  H+ + NADPH + O2 + L-Kynurenine => H2O + 3-Hydroxy-L-kynurenine + NADP+; inhibited by 6-(3,4-Dichlorophenyl)pyrimidine-4-carboxylic acid
  NADPH + H+ + L-Kynurenine + O2 => H2O + NADP+ + 3-Hydroxy-L-kynurenine; inhibited by (3-Nitrobenzoyl)alanine
  L-Kynurenine + H+ + NADPH + O2 => 3-Hydroxy-L-kynurenine + H2O + NADP+; inhibited by 5-[(3-Nitrophenyl)methyl]-2H-tetrazole
  L-Kynurenine + NADPH + H+ + O2 => NADP+ + 3-Hydroxy-L-kynurenine + H2O; inhibited by 5-[(3-Nitrophenyl)methyl]-2H-tetrazole; rate law Competitive inhibition; recombinant; 20 °C; concentration(NADPH) 0.2 M, Ki(5-[(3-Nitrophenyl)methyl]-2H-tetrazole) 3e-06 M, concentration(L-Kynurenine) 0 to 0.00025 M, concentration(unknown compound) 0.008 mg/ml, concentration(5-[(3-Nitrophenyl)methyl]-2H-tetrazole) 0 to 0.0002 M
Homo sapiens: kynurenine 3-monooxygenase (EC 1.14.13.9), KMO (O15229). Source: Structural and mechanistic basis of differentiated inhibitors of the acute pancreatitis target kynurenine-3-monooxygenase (PMID 28604669).
  NADPH + L-Kynurenine + H+ + O2 => NADP+ + H2O + 3-Hydroxy-L-kynurenine; cofactor FAD; rate law Michaelis-Menten; recombinant; 20 °C; kcat 0.24 s^-1, concentration(unknown compound) 0.008 mg/ml, Km(L-Kynurenine) 2e-06 M, concentration(NADPH) 0.001 M, concentration(L-Kynurenine) 0 to 8e-05 M
  NADPH + O2 + H+ + L-Kynurenine => H2O + 3-Hydroxy-L-kynurenine + NADP+; inhibited by 3-[5-Chloro-6-[(1R)-1-(6-methylpyridazin-3-yl)ethoxy]-1,2-benzoxazol-3-yl]propanoic acid; cofactor FAD; rate law Inhibition; recombinant; 20 °C; concentration(L-Kynurenine) 1e-05 M, concentration(NADPH) 0.0002 M, concentration(unknown compound) 0.008 mg/ml, Ki(3-[5-Chloro-6-[(1R)-1-(6-methylpyridazin-3-yl)ethoxy]-1,2-benzoxazol-3-yl]propanoic acid) 1.2e-11 M, IC50(3-[5-Chloro-6-[(1R)-1-(6-methylpyridazin-3-yl)ethoxy]-1,2-benzoxazol-3-yl]propanoic acid) 2.3e-09 M
  O2 + H+ + L-Kynurenine + NADPH => H2O + 3-Hydroxy-L-kynurenine + NADP+; inhibited by 3-[5-Chloro-2-oxo-6-[(1R)-1-pyridin-2-ylethoxy]-1,3-benzoxazol-3-yl]propanoic acid; cofactor FAD
  H+ + O2 + NADPH + L-Kynurenine => 3-Hydroxy-L-kynurenine + NADP+ + H2O; inhibited by 3-[5-Chloro-2-oxo-6-(pyridin-2-ylmethoxy)-1,3-benzoxazol-3-yl]propanoic acid; cofactor FAD
  L-Kynurenine + H+ + NADPH + O2 => NADP+ + H2O + 3-Hydroxy-L-kynurenine; inhibited by 3-(5-Chloro-6-methyl-2-oxo-1,3-benzoxazol-3-yl)propanoic acid; cofactor FAD
  L-Kynurenine + O2 + NADPH + H+ => NADP+ + 3-Hydroxy-L-kynurenine + H2O; cofactor FAD; rate law Michaelis-Menten; recombinant; 20 °C; concentration(L-Kynurenine) 1e-05 M, concentration(NADPH) 0 to 5e-06 M, Km(NADPH) 1e-06 M, concentration(unknown compound) 0.008 mg/ml
  H+ + NADPH + L-Kynurenine + O2 => NADP+ + H2O + 3-Hydroxy-L-kynurenine; inhibited by 3-[5-Chloro-6-[(1R)-1-pyridin-2-ylethoxy]-1,2-benzoxazol-3-yl]propanoic acid; cofactor FAD; rate law Inhibition; recombinant; 20 °C; concentration(unknown compound) 0.008 mg/ml, concentration(NADPH) 0.0002 M, IC50(3-[5-Chloro-6-[(1R)-1-pyridin-2-ylethoxy]-1,2-benzoxazol-3-yl]propanoic acid) 2.5e-09 M, concentration(L-Kynurenine) 1e-05 M, Ki(3-[5-Chloro-6-[(1R)-1-pyridin-2-ylethoxy]-1,2-benzoxazol-3-yl]propanoic acid) 5e-11 M
Pseudomonas fluorescens: kynurenine 3-monooxygenase (EC 1.14.13.9).
  NADPH + O2 + H+ + L-Kynurenine => NADP+ + H2O + 3-Hydroxy-L-kynurenine; rate law Michaelis-Menten; recombinant; 25 °C; concentration(unknown compound) 1e-06 M, kcat/Km(L-Kynurenine) 8e+04 ± 1e+04 M^-1 s^-1, Km(L-Kynurenine) 5.3e-05 ± 7e-06 M, kcat 4.9 ± 0.1 s^-1, concentration(NADPH) 0.00024 to 0.0005 M, concentration(O2) 0.00042 M
  NADPH + L-Kynurenine + O2 + H+ => H2O + NADP+ + 3-Hydroxy-L-kynurenine; rate law Michaelis-Menten; recombinant; 25 °C; kcat/Km(NADPH) 5.3e+04 ± 4000 M^-1 s^-1, concentration(unknown compound) 1e-06 M, concentration(O2) 0.00042 M, kcat 4.9 ± 0.1 s^-1, Km(NADPH) 9.1e-05 ± 6e-06 M, concentration(L-Kynurenine) 0.00024 to 0.0005 M
Pseudomonas fluorescens: kynurenine 3-monooxygenase (EC 1.14.13.9), kmo (Q84HF5). Source: Heterologous expression and purification of kynurenine-3-monooxygenase from Pseudomonas fluorescens strain 17400 (PMID 16973376).
  L-Kynurenine + NADPH + H+ + O2 => H2O + NADP+ + 3-Hydroxy-L-kynurenine; cofactor FAD; rate law Michaelis-Menten; recombinant; 5 °C; concentration(unknown compound) 5e-07 M, kcat 1.27 ± 0.02 s^-1, concentration(NADPH) 0.00024 to 0.0005 M, concentration(O2) 0.00042 M, kcat/Km(L-Kynurenine) 1e+05 ± 2e+04 M^-1 s^-1, Km(L-Kynurenine) 1.18e-05 ± 3.3e-06 M
  NADPH + H+ + O2 + L-Kynurenine => 3-Hydroxy-L-kynurenine + NADP+ + H2O; cofactor FAD; rate law Michaelis-Menten; recombinant; 5 °C; Km(NADPH) 8.5e-06 ± 7e-07 M, concentration(O2) 0.00042 M, concentration(unknown compound) 5e-07 M, kcat/Km(NADPH) 1.5e+05 ± 1e+04 M^-1 s^-1, concentration(L-Kynurenine) 0.00024 to 0.0005 M, kcat 1.27 ± 0.02 s^-1
  L-Kynurenine + NADPH + H+ + O2 => NADP+ + 3-Hydroxy-L-kynurenine + H2O; cofactor FAD; rate law Michaelis-Menten; recombinant; 5 °C; Km(NADPH) 3.42e-05 ± 4e-06 M, concentration(O2) 0 to 0.00012 M, concentration(NADPH) 0.0005 M, kcat/Km(NADPH) 2.9e+04 ± 3000 M^-1 s^-1, concentration(unknown compound) 5e-07 M, kcat 1.27 ± 0.02 s^-1, concentration(L-Kynurenine) 0.0005 M
  O2 + L-Kynurenine + NADPH + H+ => H2O + NADP+ + 3-Hydroxy-L-kynurenine; cofactor FAD; rate law Michaelis-Menten; recombinant; 25 °C; concentration(NADPH) 0.0005 M, kcat 4.9 ± 0.1 s^-1, concentration(unknown compound) 1e-06 M, kcat/Km(NADPH) 8000 ± 3000 M^-1 s^-1, concentration(L-Kynurenine) 0.0005 M, concentration(O2) 0 to 0.00012 M, Km(NADPH) 7.1e-05 ± 5e-06 M
Pseudomonas fluorescens: kynurenine 3-monooxygenase (EC 1.14.13.9), kmo (Q84HF5). Source: Structural and mechanistic basis of differentiated inhibitors of the acute pancreatitis target kynurenine-3-monooxygenase (PMID 28604669).
  H+ + NADPH + L-Kynurenine + O2 => NADP+ + 3-Hydroxy-L-kynurenine + H2O; cofactor FAD; rate law Michaelis-Menten; recombinant; 20 °C; Km(L-Kynurenine) 7e-06 M, concentration(L-Kynurenine) 0 to 0.0001 M, concentration(NADPH) 0.001 M, concentration(unknown compound) 1e-09 M, kcat 2.3 s^-1
  NADPH + O2 + L-Kynurenine + H+ => NADP+ + 3-Hydroxy-L-kynurenine + H2O; inhibited by 3-[5-Chloro-6-[(1R)-1-(6-methylpyridazin-3-yl)ethoxy]-1,2-benzoxazol-3-yl]propanoic acid; cofactor FAD
  H+ + L-Kynurenine + NADPH + O2 => H2O + 3-Hydroxy-L-kynurenine + NADP+; inhibited by 3-[5-Chloro-2-oxo-6-[(1R)-1-pyridin-2-ylethoxy]-1,3-benzoxazol-3-yl]propanoic acid; cofactor FAD
  H+ + L-Kynurenine + NADPH + O2 => NADP+ + H2O + 3-Hydroxy-L-kynurenine; inhibited by 3-[5-Chloro-2-oxo-6-(pyridin-2-ylmethoxy)-1,3-benzoxazol-3-yl]propanoic acid; cofactor FAD
  NADPH + O2 + H+ + L-Kynurenine => NADP+ + 3-Hydroxy-L-kynurenine + H2O; inhibited by 3-(5-Chloro-6-methyl-2-oxo-1,3-benzoxazol-3-yl)propanoic acid; cofactor FAD
Rattus norvegicus: kynurenine 3-monooxygenase (EC 1.14.13.9), Kmo (O88867). Source: A radiometric assay for kynurenine 3-hydroxylase based on the release of 3H2O during hydroxylation of L-[3,5-3H]kynurenine (PMID 1332540).
  H+ + NADPH + O2 + L-Kynurenine => NADP+ + H2O + 3-Hydroxy-L-kynurenine; tissue liver; rate law Michaelis-Menten; pH 8.1, 37 °C; concentration(NADPH) 0 to 0.001 M, Vmax 2.59e-08 mol s^-1 g^-1, concentration(L-Kynurenine) 0.0001 M, Km(NADPH) 1.13e-05 M